glycolysis V (Pyrococcus) (MetaCyc pathway; reactions matched in BKMS-react)

- phosphoglycerate mutase (2,3-diphosphoglycerate-dependent) (EC 5.4.2.11) [Homo sapiens PGAM1, PGAM2, PGAM4, BPGM; Mus musculus Pgam1, Pgam2, Bpgm; Saccharomyces cerevisiae S288C GPM1, GPM2, GPM3; Escherichia coli K-12 gpmA; Arabidopsis thaliana gpmA1, gpmA2]; phosphoglycerate mutase (2,3-diphosphoglycerate-independent) (EC 5.4.2.12) [Escherichia coli K-12 gpmI; Arabidopsis thaliana PGM1, PGM2; Bacillus subtilis subsp. subtilis str. 168 gpmI]: 2-phospho-D-glycerate = 3-phospho-D-glycerate
   note: natural substrates
   ids: KEGG R01518; MetaCyc 3PGAREARR-RXN,RXN-15513; SABIO-RK 7641; BRENDA BR17
- phosphopyruvate hydratase (EC 4.2.1.11) [Homo sapiens ENO4, ENO1, ENO3, ENO2; Mus musculus Eno4, Eno1, Eno3, Eno2; Saccharomyces cerevisiae S288C ENO1, ENO2, ERR1, ERR2, ERR3; Escherichia coli K-12 eno; Arabidopsis thaliana ENO1, ENO2, ENO3; Bacillus subtilis subsp. subtilis str. 168 eno]: 2-phospho-D-glycerate = phosphoenolpyruvate + H2O
   note: natural substrates
   ids: KEGG R00658; MetaCyc 2PGADEHYDRAT-RXN; SABIO-RK 8; BRENDA BR3384
- glucose-6-phosphate isomerase (EC 5.3.1.9) [Homo sapiens GPI; Mus musculus Gpi; Saccharomyces cerevisiae S288C PGI1; Escherichia coli K-12 pgi; Arabidopsis thaliana PGI1, PGIC; Bacillus subtilis subsp. subtilis str. 168 pgi]: alpha-D-glucose 6-phosphate = beta-D-fructofuranose 6-phosphate
   note: reversible; natural substrates
   ids: KEGG R02740; MetaCyc PGLUCISOM-RXN; BRENDA BR240
- glucose-6-phosphatase (EC 3.1.3.9) [Homo sapiens G6PC1, G6PC2, G6PC3; Mus musculus G6pc1, G6pc2, G6pc3]; ADP-specific glucose/glucosamine kinase (EC 2.7.1.147) [Homo sapiens ADPGK; Mus musculus Adpgk]: ADP + D-Glucose <=> AMP + D-Glucose 6-phosphate
   note: natural substrates
   ids: KEGG R05804; MetaCyc RXN-17001; SABIO-RK 5395,9512; BRENDA BR37041
- 6-phosphofructokinase (EC 2.7.1.11) [Homo sapiens PFKL, PFKM, PFKP; Mus musculus Pfkl, Pfkm, Pfkp; Saccharomyces cerevisiae S288C PFK1, PFK2; Escherichia coli K-12 pfkA, pfkB; Arabidopsis thaliana PFK1, PFK2, PFK3, PFK4, PFK5, PFK6, PFK7; Bacillus subtilis subsp. subtilis str. 168 pfkA]; ADP-specific phosphofructokinase (EC 2.7.1.146): ADP + D-fructose 6-phosphate = AMP + D-fructose 1,6-bisphosphate
   note: natural substrates
   ids: KEGG R05805,R09084; MetaCyc R302-RXN; BRENDA BR37044
- pyruvate kinase (EC 2.7.1.40) [Homo sapiens PKM, PKLR; Mus musculus Pkm, Pklr; Saccharomyces cerevisiae S288C CDC19, PYK2; Escherichia coli K-12 pykF, pykA; Arabidopsis thaliana At4g26390, PKP1, PKP2, PKP3, PKP4; Bacillus subtilis subsp. subtilis str. 168 pyk]: ATP + pyruvate = ADP + phosphoenolpyruvate
   note: natural substrates
   ids: KEGG R00200; MetaCyc PEPDEPHOS-RXN; SABIO-RK 9; BRENDA BR47778
- pyruvate kinase (EC 2.7.1.40) [Homo sapiens PKM, PKLR; Mus musculus Pkm, Pklr; Saccharomyces cerevisiae S288C CDC19, PYK2; Escherichia coli K-12 pykF, pykA; Arabidopsis thaliana At4g26390, PKP1, PKP2, PKP3, PKP4; Bacillus subtilis subsp. subtilis str. 168 pyk]; pyruvate, water dikinase (EC 2.7.9.2) [Escherichia coli K-12 ppsA]: ATP + pyruvate + H2O = AMP + phosphoenolpyruvate + phosphate
   note: multi-step reaction; natural substrates, multi-step reaction
   ids: KEGG R00199; MetaCyc PEPSYNTH-RXN; SABIO-RK 148; BRENDA BR48097
- aldehyde ferredoxin oxidoreductase (EC 1.2.7.5); glyceraldehyde-3-phosphate dehydrogenase (ferredoxin) (EC 1.2.7.6): D-glyceraldehyde-3-phosphate + H2O + oxidized ferredoxin = 3-phospho-D-glycerate + 2 H+ + reduced ferredoxin
   note: natural substrates
   ids: KEGG R07159; MetaCyc 1.2.7.6-RXN; SABIO-RK 8631; BRENDA BR48033,BS461077
- fructose-bisphosphate aldolase (EC 4.1.2.13) [Homo sapiens ALDOA, ALDOB, ALDOC; Mus musculus Aldoa, Aldob, Aldoc; Saccharomyces cerevisiae S288C FBA1; Escherichia coli K-12 fbaB, fbaA; Arabidopsis thaliana FBA4, FBA5, FBA6, FBA7, FBA8, FBA1, FBA2, FBA3; Bacillus subtilis subsp. subtilis str. 168 fbaA]; tagatose-bisphosphate aldolase (EC 4.1.2.40) [Escherichia coli K-12 gatY, kbaY]: D-fructose 1,6-bisphosphate = glycerone phosphate + D-glyceraldehyde 3-phosphate
   note: natural substrates
   ids: KEGG R01068,R01070; MetaCyc F16ALDOLASE-RXN; SABIO-RK 1338,3; BRENDA BR344,BS398846
- triose-phosphate isomerase (EC 5.3.1.1) [Homo sapiens TPI1; Mus musculus Tpi1; Saccharomyces cerevisiae S288C TPI1; Escherichia coli K-12 tpiA; Arabidopsis thaliana TIM, CTIMC; Bacillus subtilis subsp. subtilis str. 168 tpiA]: D-Glyceraldehyde 3-phosphate = glycerone phosphate
   note: natural substrates
   ids: KEGG R01015; MetaCyc TRIOSEPISOMERIZATION-RXN; SABIO-RK 4; BRENDA BR219
Gene names in square brackets are Swiss-Prot proteins with that EC number.